Organism: Chloroflexus aurantiacus (strain ATCC 29364 / DSM 637 / Y-400-fl)

Sub-pathway: sulfite from sulfate
Step 1 of 3: Sulfate adenylyltransferase, gene sat (Chy400_0746), UniProt B9LKB9, EC 2.7.7.4
  sulfate + ATP + H(+) = adenosine 5'-phosphosulfate + diphosphate [RHEA:18133]
  Evidence for the pathway: by sequence model
Step 2 of 3: Adenylyl-sulfate kinase, gene cysC (Chy400_0748), UniProt B9LKC1, EC 2.7.1.25
  adenosine 5'-phosphosulfate + ATP = 3'-phosphoadenylyl sulfate + ADP + H(+) [RHEA:24152]
  Evidence for the pathway: by sequence model

Pathway: hydrogen sulfide biosynthesis (sulfur metabolism) in Chloroflexus aurantiacus (strain ATCC 29364 / DSM 637 / Y-400-fl).
